# CueR - Comamonadaceae

Organism: Comamonadaceae
Source: RegPrecise 3
Regulator type: Transcription factor
Regulation mode: activator (repressor)
Genomes: Acidovorax sp. JS42 (6 genes); Polaromonas sp. JS666 (6 genes); Rhodoferax ferrireducens DSM 15236 (2 genes); Polaromonas naphthalenivorans CJ2 (3 genes); Acidovorax avenae subsp. citrulli AAC00-1 (3 genes); Delftia acidovorans SPH-1 (3 genes); Comamonas testosteroni KF-1 (2 genes); Methylibium petroleiphilum PM1 (8 genes); Variovorax paradoxus S110 (4 genes)
Most common sites: ACCTTGCCAGCATGTCAGGGT, ACCCTGACATGCTGGCAAGGT, ACCTTCCCACGATGGTAAGCC, ACCTTCCCACCGTGACAAGGC, ACTTTCCAACAGTGGCAAGGT, ACCTTCCCACAGTCGGAAGCA

Regulated gene orthologs, most conserved first:
- copA (Copper-translocating P-type ATPase (EC 3.6.3.4)): 7 of 9 genomes (Ajs_0019, Bpro_3496, Rfer_0024, Pnap_4090, Aave_0034, Mpe_A1640, Vapar_0031)
- cueR (Copper resistance ranscriptional regulator, MerR family): 6 of 9 genomes (Ajs_0017, Rfer_0023, Aave_0032, Daci_0034, CtesDRAFT_3914, Vapar_0029)
- copZ (Copper chaperone): 5 of 9 genomes (Ajs_0018, Aave_0033, Daci_0035, CtesDRAFT_3915, Vapar_0030)
- copZ2 (Copper chaperone): 4 of 9 genomes (Ajs_1368, Bpro_3497, Pnap_4089, Mpe_A3536)
- cueR2 (Copper-responsive transcriptional regulator, MerR family): 4 of 9 genomes (Bpro_3495, Pnap_4091, Mpe_A1639, Vapar_2999)
- copA2 (Copper-translocating P-type ATPase (EC 3.6.3.4)): 2 of 9 genomes (Ajs_1372, Daci_5724)
- cueR3 (Copper-responsive transcriptional regulator, MerR family): 1 of 9 genomes (Ajs_1373)
- copA3 (Copper-translocating P-type ATPase (EC 3.6.3.4)): 1 of 9 genomes (Mpe_A1645)

Biological process: Copper resistance
Effector: Copper ion, (Cu+)
Regulator family: MerR
